MNXR155479: Diacylglycerol acylhydrolase (22:6(4Z,7Z,10Z,13Z,16Z,19Z)/22:6(4Z,7Z,10Z,13Z,16Z,19Z))

Reaction: 1,2-Diacyl-sn-glycerol(22:6(4Z,7Z,10Z,13Z,16Z,19Z)/22:6(4Z,7Z,10Z,13Z,16Z,19Z)) (MNXM1091575) + H2O (WATER) = 1-acylglycerol (22:6(4Z,7Z,10Z,13Z,16Z,19Z)) (MNXM1093337) + (4Z,7Z,10Z,13Z,16Z,19Z)-docosahexaenoate (MNXM7161)
Not balanced or not checked.
Compounds:
- 1,2-Diacyl-sn-glycerol(22:6(4Z,7Z,10Z,13Z,16Z,19Z)/22:6(4Z,7Z,10Z,13Z,16Z,19Z)) (MNXM1091575; biggM:12dgr226n3)
- H2O (WATER; mnx:WATER), H2O, charge 0, SMILES [H]O[H]
- 1-acylglycerol (22:6(4Z,7Z,10Z,13Z,16Z,19Z)) (MNXM1093337; biggM:mag226n3)
- (4Z,7Z,10Z,13Z,16Z,19Z)-docosahexaenoate (MNXM7161; chebi:77016), C22H31O2, charge -1, SMILES CC/C=C\C/C=C\C/C=C\C/C=C\C/C=C\C/C=C\CCC(=O)[O-]

The same reaction in each source database:
- BiGG DAGAH_DHA_DHA_c (Diacylglycerol acylhydrolase (22:6(4Z,7Z,10Z,13Z,16Z,19Z)/22:6(4Z,7Z,10Z,13Z,16Z,19Z))): H+ + Cervonic acid, C22:6 n-3 + 1-acylglycerol (22:6(4Z,7Z,10Z,13Z,16Z,19Z)) = H2O H2O + 1,2-Diacyl-sn-glycerol(22:6(4Z,7Z,10Z,13Z,16Z,19Z)/22:6(4Z,7Z,10Z,13Z,16Z,19Z))
